MNXR161741: Phospholipid: diacylglycerol acyltransferase (14:0/16:1(9Z)/16:0)

Reaction: 1,2-Diacyl-sn-glycerol(14:0/16:1(9Z)) (MNXM1091499) + Phosphatidylcholine(16:0/16:0) (MNXM1093717) = 1-16:0-2-lysophosphatidylcholine (MNXM1091649) + Triacylglycerol (14:0/16:1(9Z)/16:0) (MNXM1094159)
Not balanced or not checked.
Compounds:
- 1,2-Diacyl-sn-glycerol(14:0/16:1(9Z)) (MNXM1091499; biggM:12dgr1401619Z)
- Phosphatidylcholine(16:0/16:0) (MNXM1093717; biggM:pc160)
- 1-16:0-2-lysophosphatidylcholine (MNXM1091649; biggM:1agpc160)
- Triacylglycerol (14:0/16:1(9Z)/16:0) (MNXM1094159; biggM:tag1401619Z160)

The same reaction in each source database:
- BiGG PLDAGAT_MYRS_HDE_PALM_PC_2_c (Phospholipid: diacylglycerol acyltransferase (14:0/16:1(9Z)/16:0)): 1-16:0-2-lysophosphatidylcholine + Triacylglycerol (14:0/16:1(9Z)/16:0) = 1,2-Diacyl-sn-glycerol(14:0/16:1(9Z)) + Phosphatidylcholine(16:0/16:0)
